Organism: Homo sapiens
Source: PhosphoSitePlus regulatory sites

Modified sites with a known effect (1):
- S179 phosphorylation: DKHTLGDsDNES___ | function: molecular association, regulation; intracellular localization; phosphorylation | process: cell motility, altered | protein binding: CXCR4 (induced) | note: overexpression of S179A Ferritin-H increases them.; Overexpression of Ferritin-H reduces phospho-Erk1/2 levels | PMID 17056593

Protein: FTH1 (ferritin heavy chain 1)
Protein type: Cofactor and Vitamin Metabolism - porphyrin and chlorophyll; EC 1.16.3.1; Oxidoreductase
UniProt: P02794
